Reaction: diphosphate (MNXM11) + AMP (MNXM728294) + Glycyl-tRNA(Gly) (MNXM741183) = L-glycine (MNXM12053) + ATP (MNXM3) + a tRNAGly (MNXM90340)
Not balanced or not checked.
Compounds:
- diphosphate (MNXM11; chebi:33019), HO7P2, charge -3, SMILES [H]OP(=O)([O-])OP(=O)([O-])[O-]
- AMP (MNXM728294; chebi:456215), C10H12N5O7P, charge -2, SMILES NC1=NC=NC2=C1N=CN2[C@@H]1O[C@H](COP(=O)([O-])[O-])[C@@H](O)[C@H]1O
- Glycyl-tRNA(Gly) (MNXM741183; seedM:cpd12100)
- L-glycine (MNXM12053; seedM:cpd16187)
- ATP (MNXM3; chebi:30616), C10H12N5O13P3, charge -4, SMILES NC1=NC=NC2=C1N=CN2[C@@H]1O[C@H](COP(=O)([O-])OP(=O)([O-])OP(=O)([O-])[O-])[C@@H](O)[C@H]1O
- a tRNAGly (MNXM90340; metacycM:GLY-tRNAs), C28H34N11O21P3*, charge -3, SMILES [*]OP(=O)([O-])OC[C@H]1O[C@@H](N2C=CC(N)=NC2=O)[C@H](O)[C@@H]1OP(=O)([O-])OC[C@H]1O[C@@H](N2C=CC(N)=NC2=O)[C@H](O)[C@@H]1OP(=O)([O-])OC[C@H]1O[C@@H](N2C=NC3=C(N)N=CN=C32)[C@H](O)[C@@H]1O

The same reaction in each source database:
- ModelSEED: ATP + tRNA(Gly) + L-glycine = PPi + AMP + Glycyl-tRNA(Gly)

Names: rbs_399

Source identifiers: ModelSEED rxn11122
MetaNetX MNXR136496
